Fatty acid biosynthesis in Rhodopseudomonas palustris (strain BisB5)

Class: Lipid metabolism

Member: Acyl carrier protein, gene acpP (RPD_2978), UniProt Q135N5
  Location: Cytoplasm
  Function: Carrier of the growing fatty acid chain in fatty acid biosynthesis.
  Evidence for the pathway: by sequence model
Member: 3-hydroxydecanoyl-[acyl-carrier-protein] dehydratase, gene fabA (RPD_0220), UniProt Q13EM9, EC 4.2.1.59, 5.3.3.14
  a (3R)-hydroxyacyl-[ACP] = a (2E)-enoyl-[ACP] + H2O [RHEA:13097]
  (3R)-hydroxydecanoyl-[ACP] = (2E)-decenoyl-[ACP] + H2O [RHEA:41860]
  (2E)-decenoyl-[ACP] = (3Z)-decenoyl-[ACP] [RHEA:23568]
  Location: Cytoplasm
  Evidence for the pathway: by sequence model
